Reaction: maltoheptaose (MNXM1092276) + H2O (WATER) = alpha-maltohexaose (MNXM1093344) + D-glucose (MNXM1364061)
Mass and charge balanced.
Compounds:
- maltoheptaose (MNXM1092276; chebi:62010), C42H72O36, charge 0, SMILES O=C[C@H](O)[C@@H](O)[C@H](O[C@H]1O[C@H](CO)[C@@H](O[C@H]2O[C@H](CO)[C@@H](O[C@H]3O[C@H](CO)[C@@H](O[C@H]4O[C@H](CO)[C@@H](O[C@H]5O[C@H](CO)[C@@H](O[C@H]6O[C@H](CO)[C@@H](O)[C@H](O)[C@H]6O)[C@H](O)[C@H]5O)[C@H](O)[C@H]4O)[C@H](O)[C@H]3O)[C@H](O)[C@H]2O)[C@H](O)[C@H]1O)[C@H](O)CO
- H2O (WATER; mnx:WATER), H2O, charge 0, SMILES [H]O[H]
- alpha-maltohexaose (MNXM1093344; chebi:61953), C36H62O31, charge 0, SMILES OC[C@H]1O[C@H](O[C@H]2[C@H](O)[C@@H](O)[C@@H](O[C@H]3[C@H](O)[C@@H](O)[C@@H](O[C@H]4[C@H](O)[C@@H](O)[C@@H](O[C@H]5[C@H](O)[C@@H](O)[C@@H](O[C@H]6[C@H](O)[C@@H](O)[C@@H](O)O[C@@H]6CO)O[C@@H]5CO)O[C@@H]4CO)O[C@@H]3CO)O[C@@H]2CO)[C@H](O)[C@@H](O)[C@@H]1O
- D-glucose (MNXM1364061; chebi:4167), C6H12O6, charge 0, SMILES OC[C@H]1OC(O)[C@H](O)[C@@H](O)[C@@H]1O

The same reaction in each source database:
- BiGG: D-Glucose + Maltohexaose = H2O H2O + Maltoheptaose

Names: Alpha-Amylase

Source identifiers: BiGG HMR_8573
MetaNetX MNXR158865
